Reaction: H2O + Oleoyl-CoA <-> Adenosine 3',5'-bisphosphate + Oleoyl-4'-phosphopantetheine (SABIO-RK)

Homo sapiens: In phosphorous-containing anhydrides (EC 3.6.1), FITM2 (Q8N6M3). Source: FIT2 is an acyl-coenzyme A diphosphatase crucial for endoplasmic reticulum homeostasis (PMID 32915949).
  - H2O + Oleoyl-CoA => Adenosine 3',5'-bisphosphate + Oleoyl-4'-phosphopantetheine; rate law Michaelis-Menten; recombinant; 37 °C; concentration(Oleoyl-CoA) 0 to 0.0002 M, Km(Oleoyl-CoA) 1e-05 M, concentration(unknown compound) 0.000125 mg/ml, Vmax 0.0001083 mol s^-1 g^-1